Equation: L-2-aminohexano-6-lactam = D-2-aminohexano-6-lactam
Left side:
- L-2-aminohexano-6-lactam [L-2-ammoniohexano-6-lactam]: CHEBI:58113; formula C6H13N2O, charge 1; SMILES [NH3+][C@H]1CCCCNC1=O
Right side:
- D-2-aminohexano-6-lactam [D-2-ammoniohexano-6-lactam]: CHEBI:58609; formula C6H13N2O, charge 1; SMILES [NH3+][C@@H]1CCCCNC1=O
Reaction SMILES (left to right): [NH3+][C@H]1CCCCNC1=O>>[NH3+][C@@H]1CCCCNC1=O
Status: approved, chemically balanced.

Enzymes curated in Swiss-Prot (1 proteins, 1 organisms):
- Achromobacter obae: (Q7M181; experimental; PMID:3955003)

Literature: PMID:3955003, PMID:19146406

Enzyme classification: EC 5.1.1.15, 2-aminohexano-6-lactam racemase
Gene Ontology function: GO:0047463 2-aminohexano-6-lactam racemase activity
Cross-references: MetaCyc 5.1.1.15-RXN; KEGG R04736
Rhea entry RHEA:14813.
